PSEN1
Type: protein
Organism: Homo sapiens
Identifier: P49768
Protein name: Presenilin-1

Curated causal relations that act on it:
1. APH1A (Gamma-secretase subunit APH-1A) up-regulates PSEN1 by binding.
  Evidence (PMID 12522139; Homo sapiens): Biochemical and genetic studies have recently identified nicastrin, aph-1, and pen-2 as essential cofactors that physically interact with ps1 and are necessary for the gamma-secretase activity.
  Evidence (PMID 12297508; Homo sapiens, brain; Gamma secretase subunit that leads to PS1/PS2 eterodimer complex stabilisation.): By using co-immunoprecipitation and nickel affinity pull-down approaches, we now show that mammalian aph-1 (maph-1), a conserved multipass membrane protein, physically associates with nicastrin and the heterodimers of the presenilin amino- and carboxyl-terminal fragments in human cell lines and in rat brain.
2. APH1B (Gamma-secretase subunit APH-1B) up-regulates PSEN1 by binding.
  Evidence (PMID 12522139; Homo sapiens): Biochemical and genetic studies have recently identified nicastrin, aph-1, and pen-2 as essential cofactors that physically interact with ps1 and are necessary for the gamma-secretase activity.
3. NCSTN (Nicastrin) up-regulates PSEN1 by binding.
  Evidence (PMID 14572442; Homo sapiens, ovary; Gamma secretase subunit. Leads to PS1/PS2 eterodimer complex stabilisation): Nicastrin, a transmembrane glycoprotein, forms high molecular weight complexes with presenilin 1 and presenilin 2.
  Evidence (PMID 12471034; Homo sapiens; Gamma secretase subunit. Leads to PS1/PS2 eterodimer complex stabilisation): Nicastrin, a transmembrane glycoprotein, forms high molecular weight complexes with presenilin 1 and presenilin 2.
  Evidence (PMID 12603837; Homo sapiens; Gamma secretase subunit. Leads to PS1/PS2 eterodimer complex stabilisation): Nicastrin, a transmembrane glycoprotein, forms high molecular weight complexes with presenilin 1 and presenilin 2.
4. TMED10 (Transmembrane emp24 domain-containing protein 10) up-regulates PSEN1 by binding.
  Evidence (PMID 16641999; Homo sapiens): Here we report that tmp21, a member of the p24 cargo protein family, is a component of presenilin complexes and differentially regulates gamma-secretase cleavage
5. CASP1 (Caspase-1) up-regulates the activity of PSEN1 by cleavage at Asp345 (EEWEAQRdSHLGPHR).
  Evidence (PMID 10069390; in vitro): Remarkably, the caspases acting on PS1 could be subdivided in two groups. One group, containing caspase-8, -6 and -11, cleaved PS1 after residues ENDD329 and to a lesser extent after residues AQRD341. A second group consisting of caspase-3, -7 and -1 acted uniquely on AQRD341. Importantly, these two cleavage sites were also recognized by caspases in the C-terminal PS1 fragment produced by constitutive proteolysis.
6. CASP3 (Caspase-3) up-regulates the activity of PSEN1 by cleavage at Asp345 (EEWEAQRdSHLGPHR).
  Evidence (PMID 10069390; in vitro): Remarkably, the caspases acting on PS1 could be subdivided in two groups. One group, containing caspase-8, -6 and -11, cleaved PS1 after residues ENDD329 and to a lesser extent after residues AQRD341. A second group consisting of caspase-3, -7 and -1 acted uniquely on AQRD341. Importantly, these two cleavage sites were also recognized by caspases in the C-terminal PS1 fragment produced by constitutive proteolysis.
7. CASP6 (Caspase-6) up-regulates the activity of PSEN1 by cleavage at Asp333 (DTVAENDdGGFSEEW), Asp345 (EEWEAQRdSHLGPHR).
  Evidence (PMID 10069390; in vitro): Remarkably, the caspases acting on PS1 could be subdivided in two groups. One group, containing caspase-8, -6 and -11, cleaved PS1 after residues ENDD329 and to a lesser extent after residues AQRD341. A second group consisting of caspase-3, -7 and -1 acted uniquely on AQRD341. Importantly, these two cleavage sites were also recognized by caspases in the C-terminal PS1 fragment produced by constitutive proteolysis.
8. CASP7 (Caspase-7) up-regulates the activity of PSEN1 by cleavage at Asp345 (EEWEAQRdSHLGPHR).
  Evidence (PMID 10069390; in vitro): Remarkably, the caspases acting on PS1 could be subdivided in two groups. One group, containing caspase-8, -6 and -11, cleaved PS1 after residues ENDD329 and to a lesser extent after residues AQRD341. A second group consisting of caspase-3, -7 and -1 acted uniquely on AQRD341. Importantly, these two cleavage sites were also recognized by caspases in the C-terminal PS1 fragment produced by constitutive proteolysis.
9. CASP8 (Caspase-8) up-regulates the activity of PSEN1 by cleavage at Asp345 (EEWEAQRdSHLGPHR), Asp333 (DTVAENDdGGFSEEW).
  Evidence (PMID 10069390; in vitro): Remarkably, the caspases acting on PS1 could be subdivided in two groups. One group, containing caspase-8, -6 and -11, cleaved PS1 after residues ENDD329 and to a lesser extent after residues AQRD341. A second group consisting of caspase-3, -7 and -1 acted uniquely on AQRD341. Importantly, these two cleavage sites were also recognized by caspases in the C-terminal PS1 fragment produced by constitutive proteolysis.
10. PSENEN (Gamma-secretase subunit PEN-2) up-regulates PSEN1 by cleavage.
  Evidence (PMID 12522139; Homo sapiens): Our data reveal a direct role of pen-2 in proteolytic cleavage of ps1 and a regulatory function of aph-1, in coordination with pen-2, in the biogenesis of the ps1 complex.
11. SCAF11 (Protein SCAF11) up-regulates the activity of PSEN1 by cleavage at Asp333 (DTVAENDdGGFSEEW), Asp345 (EEWEAQRdSHLGPHR).
  Evidence (PMID 10069390; in vitro): Remarkably, the caspases acting on PS1 could be subdivided in two groups. One group, containing caspase-8, -6 and -11, cleaved PS1 after residues ENDD329 and to a lesser extent after residues AQRD341. A second group consisting of caspase-3, -7 and -1 acted uniquely on AQRD341. Importantly, these two cleavage sites were also recognized by caspases in the C-terminal PS1 fragment produced by constitutive proteolysis.
12. CDK5 (Cyclin-dependent kinase 5) up-regulates PSEN1 by phosphorylation at Thr354 (HLGPHRStPESRAAV).
  Evidence (PMID 12056836; Homo sapiens): Cyclin-dependent kinase-5/p35 phosphorylates presenilin 1 to regulate carboxy-terminal fragment stabilityhere we demonstrate that cyclin dependent kinase-5/p35 (cdk5/p35) phosphorylates ps1 on threonine(354) within c-ps1 both in vitro and in vivo. Threonine(354) phosphorylation functions to selectively stabilize c-ps1.
13. MAPK9 (Mitogen-activated protein kinase 9) up-regulates PSEN1 by phosphorylation at Thr320 (SKYNAEStERESQDT), Ser319 (NSKYNAEsTERESQD).
  Evidence (PMID 18667537; Homo sapiens): This jnk phosphorylation of ps1 at ser(319)thr(320) enhances the stability of the ps1 c-terminal fragment that is necessary for gamma-secretase activity.
14. PRKCA (Protein kinase C alpha type) up-regulates the activity of PSEN1 by phosphorylation at Ser346 (EWEAQRDsHLGPHRS).
  Evidence (PMID 14576165; Homo sapiens): A phosphorylation site at serine residue 346 was identified that is selectively phosphorylated by PKC but not by PKA. This site is localized within a recognition motif for caspases, and phosphorylation strongly inhibits proteolytic processing of PS1 by caspase activity during apoptosis.
15. PRKCB (Protein kinase C beta type) up-regulates the activity of PSEN1 by phosphorylation at Ser346 (EWEAQRDsHLGPHRS).
  Evidence (PMID 14576165; Homo sapiens): A phosphorylation site at serine residue 346 was identified that is selectively phosphorylated by PKC but not by PKA. This site is localized within a recognition motif for caspases, and phosphorylation strongly inhibits proteolytic processing of PS1 by caspase activity during apoptosis.
16. PRKCG (Protein kinase C gamma type) up-regulates the activity of PSEN1 by phosphorylation at Ser346 (EWEAQRDsHLGPHRS).
  Evidence (PMID 14576165; Homo sapiens, HEK-293 cell): A phosphorylation site at serine residue 346 was identified that is selectively phosphorylated by PKC but not by PKA. This site is localized within a recognition motif for caspases, and phosphorylation strongly inhibits proteolytic processing of PS1 by caspase activity during apoptosis.
17. PRKCZ (Protein kinase C zeta type) up-regulates the activity of PSEN1 by phosphorylation at Ser346 (EWEAQRDsHLGPHRS).
  Evidence (PMID 14576165; Homo sapiens): A phosphorylation site at serine residue 346 was identified that is selectively phosphorylated by PKC but not by PKA. This site is localized within a recognition motif for caspases, and phosphorylation strongly inhibits proteolytic processing of PS1 by caspase activity during apoptosis.
18. TRAF6 (TNF receptor-associated factor 6) stabilizes PSEN1 by ubiquitination.
  Evidence (PMID 23707529; Homo sapiens): We have also observed that ubiquitination of PS1 by TRAF6 increases the stability of PS1 holoprotein, and TRAF6-deficiency coincides with reduced endogenous PS1 and PS2 levels.
19. FBXW7 (F-box/WD repeat-containing protein 7) destabilizes PSEN1 by binding.
  Evidence (PMID 12354302; Homo sapiens, HEK-293 cell): SEL-10 interacts with presenilin 1, facilitates its ubiquitination, and alters A-beta peptide production SEL-10 protein is a homologue of yeast Cdc4, a member of the SCF (Skp1-Cdc53/CUL1-F-box protein) E2-E3 ubiquitin ligase family. In this study, we show that human SEL-10 interacts with PS1 and enhances PS1 ubiquitination, thus altering cellular levels of unprocessed PS1 and its N- and C-terminal fragments. These observations suggest that SEL-10 mediated ubiquitination of PS1-CTF and PS1-NTF leads to their degradation.
20. 4-[2-[(1R)-1-(N-(4-chlorophenyl)sulfonyl-2,5-difluoroanilino)ethyl]-5-fluorophenyl]butanoic acid (chemical) down-regulates PSEN1 by chemical inhibition.
  Evidence (PMID 18032377; Homo sapiens, brain): We employed a combination of chimeric constructs and point mutants to identify structural determinants for ps1-selective inhibition by eln318463. Our studies identified amino acid residues leu(172), thr(281), and leu(282) in ps1 as necessary for ps1-selective inhibition by eln318463. These residues also contributed in part to the ps1-selective inhibition by bms299897.
21. DAPT (chemical) down-regulates PSEN1 by chemical inhibition.
  Evidence (PMID 16569643; Homo sapiens): The catalytic aspartates are necessary for binding of the transition state analogue inhibitor, l-685,458, to ps1. It is possible that these catalytic aspartates also contribute to the direct interaction of ps with dapt.
22. GSK3B (Glycogen synthase kinase-3 beta) down-regulates the activity of PSEN1 by phosphorylation at Ser353 (SHLGPHRsTPESRAA), Ser357 (PHRSTPEsRAAVQEL); acting in GSK3B/Axin/APC.
  Evidence (PMID 17360711; Homo sapiens, HEK-293 cell): We demonstrate that phosphorylation of serines 353 and 357 by glycogen synthase kinase-3beta (gsk3beta) induces a structural change of the hydrophilic loop of ps1the structural change of ps1 reduces the interaction with beta-catenin leading to decreased phosphorylation and ubiquitination of beta-catenin.
23. GSK3B/Axin/APC (complex: AXIN1, APC, GSK3B) down-regulates the activity of PSEN1 by phosphorylation at Ser353 (SHLGPHRsTPESRAA), Ser357 (PHRSTPEsRAAVQEL).
  Evidence (PMID 17360711; Homo sapiens, HEK-293 cell): We demonstrate that phosphorylation of serines 353 and 357 by glycogen synthase kinase-3beta (gsk3beta) induces a structural change of the hydrophilic loop of ps1the structural change of ps1 reduces the interaction with beta-catenin leading to decreased phosphorylation and ubiquitination of beta-catenin.
24. Cullin 1-RBX1-Skp1 (complex: RBX1, SKP1, CUL1) destabilizes PSEN1 by polyubiquitination.
  Evidence (PMID 12354302; Homo sapiens, HEK-293 cell): SEL-10 interacts with presenilin 1, facilitates its ubiquitination, and alters A-beta peptide production SEL-10 protein is a homologue of yeast Cdc4, a member of the SCF (Skp1-Cdc53/CUL1-F-box protein) E2-E3 ubiquitin ligase family. In this study, we show that human SEL-10 interacts with PS1 and enhances PS1 ubiquitination, thus altering cellular levels of unprocessed PS1 and its N- and C-terminal fragments. These observations suggest that SEL-10 mediated ubiquitination of PS1-CTF and PS1-NTF leads to their degradation.
25. PRKACA (cAMP-dependent protein kinase catalytic subunit alpha) acts, with unknown effect, on PSEN1 by phosphorylation at Ser310 (PEAQRRVsKNSKYNA).
  Evidence (PMID 14576165; in vitro): PKA-mediated phosphorylation of PS1 is completely inhibited by mutation of Ser310.phosphorylation of Ser310 does not inhibit the caspase-mediated cleavage of PS1, and the biological function of this phosphorylation event remains to be determined in further experiments.